Somatosensory control of thalamic relay neurons is regulated by two distinct layer 6 feedback systems
Somatosensory control of thalamic relay neurons is regulated by two distinct layer 6 feedback systems. Josephine Ansorge, et al. iScience. 2026 Jan 16;29(1). PMC12796580, F4

Putative regulation of distinct corticothalamic pathways originating in S1L6The schemata offer two, as yet, unvalidated concepts as to how S1L6 Ntsr1-expressing or S1L6 Drd1-expressing cell projections to somatosensory thalamic relay neurons could be regulated.(A) S1L6 Ntsr1-expressing cells project to VPM, POm, as well as to the GABAergic thalamic reticular nucleus (TRN).36,67 VPM targets the middle layer of TRN but also sends a lower number of afferents to its core.81 TRN inhibits VPM, but VPM can either activate or inhibit TRN neurons, to prioritize information processing of preferred (VPM-TRN inhibition) versus adjacent whiskers (VPM-TRN excitation).82 Layer 5b of the prefrontal cortex and S1 also send corticofugal projections to TRN68,69 where they form “driver” synapses comprising large synaptic boutons, indicating that these inputs are capable of very potent depolarization of TRN neurons. Activation of PFC-L5 alters responses in both first order and higher order thalamic relay neurons.75We propose that the excitation of VPM and TRN by S1L6 Ntsr1-expressing cells optimizes single (preferred) whisker perception, creating inhibition/excitation competition in TRN that is amplified by corticofugal inputs from layer 5. This subserves attention-based feature detection related to spatiotemporal somatosensory experience.The S1L6 Ntsr1-projection to POm subserves the optimization of signal-to-noise ratios,83 that is supported by a VPM input to zona incerta (ZI)55 and integration of inputs from other somatosensory thalamic relay populations in the reciprocal TRN-POm projection sites in the core of TRN.81(B) S1L6 -expressing cells project exclusively to POm and do not project to TRN.32,34 Our data show that these cells project to ZI, which contains GABAergic neurons.58 Activation of ZI suppresses activity in POm.54 ZI is inhibited by neurons of the cholinergic laterodorsal tegmentum (LDT) and the pedunculopontine tegmentum (PPT) that are activated by increased arousal.54 POm is also subjected to inhibitory control by the anterior pretectal nucleus (APT),84 but its involvement in S1L6 Drd1-POm regulation is as yet unknown.We propose that the excitation of POm by the S1L6-Drd1 projection competes with the inhibition of POm, derived from the S1L6-Drd1 projection to ZI and the VPM-ZI projection. When ZI is activated, then the fine-tuning of deviant detection is modulated. With increased arousal (possibly triggered by the initial deviant detection), LD-PPT inhibits the ZI, allowing the S1 6 Drd1-POm pathway to prioritize stimulus predictions. Created using Biorender (https://BioRender.com/x720b0c)
